Biosynthesis of PbsP-digested PbsA3-BCDE in Peribacillus simplex BE23

Organism: Peribacillus simplex BE23 (NCBI taxon 1478)
Biosynthetic class: ribosomal, RiPP (RiPP type Other; Phe-Phe cross-link; peptidases pbsP; precursor peptide pbsA1; precursor peptide pbsA2; precursor peptide pbsA3; precursor peptide pbsA4)
Locus: RRZF01000003.1, positions 40700-49700. Evidence linking the locus to the compound: Heterologous expression [doi:10.1021/jacs.5c06044]
Annotation: completeness unknown, quality questionable.

Compounds
- PbsP-digested PbsA3-BCDE: C53H77N13O21, 1231.5357 Da; SMILES N[C@@H]1Cc2cc(c3ccc(O)c(C[C@@H](C(NC(CC(C(NC(C(C)O)C(NC(CO)C(NC(C(NC(C(C)O)C(NC(CCC(O)=O)C(NC(CCCCN)C(O)=O)=O)=O)=O)CC(O)=O)=O)=O)=O)N)=O)=O)NC([C@@H](CCCN)NC1=O)=O)c3)ccc2O; structure evidence: Mass spectrometry [doi:10.1021/jacs.5c06044]; Other ( advanced Marfey’s analysis) [doi:10.1021/jacs.5c06044]; NMR [doi:10.1021/jacs.5c06044]

Annotated genes
- pbsB (RRN73832.1): B12-dependent rSAM enzyme
- pbsC (RRN73831.1): multinuclear nonheme iron-dependent oxidative enzyme
- pbsD (RRN73830.1): RRE-containing MNIO partner protein
- pbsE (RRN73829.1): arginase
- pbsP (RRN73828.1): TldD type HExxxH motif containing metalloprotease
- pbsQ (RRN73827.1): cupin
- pbsA1
- pbsA2
- pbsA3
- pbsA4

References: doi:10.1021/jacs.5c06044